Phosphatase - Integral Membrane (5/6/10 TMS) Superfamily (Transporter Classification Database)
============================================================

Protein members of the Phosphatase-IM Superfamily can be short with 5 or 6 TMSs or about twice as long with about 10 TMSs. Several of the proteins in both families are annotated as phosphatases.
9.B.105 - The Lead Resistance Fusion Protein (PbrBC) Family
9.B.196 - The Integral Membrane Phosphodiesterase, PAP2 or PgpB (PAP2) Family